Caption: GRP improves the predictive pathways associated with ALD’s effect. Green dots represent metabolic pathways, and other dots represent metabolite molecules. The size of the metabolic pathway point indicates the number of metabolite molecules connected to it, where the higher the number, the larger the point, and the size of the metabolite molecular point indicates the log2(FC) value through the gradient change. The colors in the figure represent correlations, with green representing negative correlations and red representing positive correlations. The red boxes are the two main metabolic pathways described below
Paper: Green Radish Polysaccharide Prevents Alcoholic Liver Injury by Interfering with Intestinal Bacteria and Short-Chain Fatty Acids in Mice. Xiong Geng, et al. Foods. 2024 Dec;13(23). PMC11639836, F7
Pathway figure: GRP improves the predictive pathways associated with ALD’s effect
